Reaction: H2O + Rhodanine <-> (Carbamothioylsulfanyl)acetic acid (SABIO-RK)

Blastobacter sp.: maleimide hydrolase (EC 3.5.2.16).
  - H2O + Rhodanine => (Carbamothioylsulfanyl)acetic acid; rate law Michaelis-Menten; pH 7.5, 30 °C; concentration(Rhodanine) 0 to 0.02 M, Km(Rhodanine) 0.031 M, Vmax/Km(Rhodanine) 0.9167 l g^-1 s^-1, Vmax 0.02833 mol s^-1 g^-1